EC 3.4.19.1: acylaminoacyl-peptidase (BRENDA) (part 1 of 4)
Reaction: cleavage of an N-acetyl or N-formyl amino acid from the N-terminus of a polypeptide
Class: Hydrolases > Acting on peptide bonds (peptidases) > Omega peptidases
Synonyms: AAP, AARE, AARE/OPH, AAREP, AcpH, acyl peptide hydrolase, Acyl-peptide hydrolase, acyl-peptide releasing enzyme, acylamino acid-releasing enzyme, acylamino acid-releasing enzyme/oxidized protein hydrolase, acylamino-acid-releasing enzyme, acylaminoacyl peptidase, Acylaminoacyl-peptidase, acylpeptide hydrolase, acylpeptide hydrolase/esterase, alpha-N-acylpeptide hydrolase, ApAAP, apAPH, APEH, APEH-1, apeH-2, APEH-3, APEH-3Ss, APEHs, APH, APHdr, AtAARE, cAARE, DNF15S2 protein, N-acylaminoacyl-peptide hydrolase, N-acylpeptide hydrolase, N-formylmethionine (fMet) aminopeptidase, OP85, PhAAP, pi-APH, PM hydrolase, PMH, SpAAP, sso2141, SSO2693, ST0779
MetaCyc pathways: Arg/N-end rule pathway (eukaryotic)

Sherriff, R.M.; Broom, M.F.; Chadwick, V.S. Isolation and purification of N-formylmethionine aminopeptidase from rat intestine (1992), Biochim. Biophys. Acta, 1119, 275-280.
Organisms: Rattus norvegicus
Substrates and products: formylmethionine-beta-naphthylamide + H2O -> formylmethionine + beta-naphthylamine; formylmethionine-Leu + H2O -> formylmethionine + Leu; formylmethionine-Leu-Phe + H2O -> ?; formylmethionine-Leu-Tyr + H2O -> ?; formylmethionine-Phe + H2O -> formylmethionine + Phe; formylmethionine-Trp + H2O -> formylmethionine + Trp; formylmethionine-Val + H2O -> formylmethionine + Val; specific for N-terminal acylmethionine residues; N-acetyl-Met-Leu + H2O -> ?; N-acetyl-Met-Leu-Phe + H2O -> ?
Metals and ions: Cl- (activates)
Inhibitors (-): Cd2+; Cu2+; Hg2+
KM: 0.02 mM for N-acetyl-Met-Leu; 0.04 mM for formylmethionine-Leu; 0.06 mM for formylmethionine-Val; 0.16 mM for N-acetyl-Met-Leu-Phe; 0.18 mM for formylmethionine-Leu-Phe; 0.22 mM for formylmethionine-Leu-Tyr; 0.63 mM for formylmethionine-Phe; 0.71 mM for formylmethionine-Trp; 1.7 mM for formylmethionine-beta-naphthylamide
kcat: 5.17 s-1 for formylmethionine-Leu; 5.45 s-1 for N-acetyl-Met-Leu; 5.94 s-1 for formylmethionine-Val; 12.3 s-1 for formylmethionine-Leu-Phe; 15.5 s-1 for formylmethionine-Leu-Tyr; 27.1 s-1 for N-acetyl-Met-Leu-Phe; 31.3 s-1 for formylmethionine-Trp; 70.2 s-1 for formylmethionine-Phe; 76.4 s-1 for formylmethionine-beta-naphthylamide
Specific activity: 12.86 µmol/min/mg
Source tissue: intestine (mucosal epithelium)
Subunits: tetramer (4 * 82000-84000, SDS-PAGE)
Molecular weight: 320000-340000 Da (gel filtration)
pH optimum: 7.5-9 (hydrolysis of formylmethionine-beta-naphthylamide or Met-Met-Leu-Phe)

Kobayashi, K.; Smith, J.A. Acyl-peptide hydrolase from rat liver. Characterization of enzyme reaction (1987), J. Biol. Chem., 262, 11435-11445.
Organisms: Rattus norvegicus
Substrates and products: N-acetyl-Ala p-nitroanilide + H2O -> N-acetyl-Ala + p-nitroaniline; N-acetyl-Ala-Ala + H2O -> N-acetyl-Ala + Ala; N-acetyl-Ala-Ala-Ala + H2O -> N-acetyl-Ala + Ala-Ala; N-acetyl-Ala-Asp + H2O -> N-acetyl-Ala + Asp; N-acetyl-Ala-beta-naphthylamide + H2O -> N-acetyl-Ala + beta-naphthylamine; N-acetyl-Ala-Gly + H2O -> N-acetyl-Ala + Gly; N-acetyl-Ala-Leu + H2O -> N-acetyl-Ala + Leu; N-acetyl-Ala-Met + H2O -> N-acetyl-Ala + Met; N-acetyl-Ala-Phe + H2O -> N-acetyl-Ala + Phe; N-acetyl-Ala-Ser + H2O -> N-acetyl-Ala + Ser; N-acetyl-Ala-Thr + H2O -> N-acetyl-Ala + Thr; N-acetyl-Ala-Trp + H2O -> N-acetyl-Ala + Trp; N-acetyl-Ala-Tyr + H2O -> N-acetyl-Ala + Tyr; N-acetyl-Gly-Ala + H2O -> N-acetyl-Gly + Ala (weak activity); N-acetyl-Leu-Ala + H2O -> N-acetyl-Leu + Ala; N-acetyl-Met-Ala + H2O -> N-acetyl-Met + Ala; N-acetyl-Phe-Ala + H2O -> N-acetyl-Phe + Ala (weak activity); N-acetyl-Ser-Ala + H2O -> N-acetyl-Ser + Ala; N-acetyl-Tyr-Ala + H2O -> N-acetyl-Tyr + Ala (weak activity)
Metals and ions: Cl- (0.1-0.5 M, activates activity towards N-acetyl-Ala p-nitroanilide and N-acetyl-Ala beta-naphthylamide); SCN- (0.1-0.5 M, activates towards N-acetyl-Ala p-nitroanilide and N-acetyl-Ala beta-naphthylamide)
Inhibitors (-): 1-ethyl-3,3'-dimethylaminopropylcarbodiimide; 5,5'-dithiobis-(2-nitrobenzoate) (partial); Cl- (activity towards N-acetyl-Ala-Ala and N-acetyl-Ala-Ala-Ala); DFP; diethyl dicarbonate; Gly methyl ester; iodoacetamide (partial); iodoacetic acid (partial); N-acetyl-Ala (competitive); N-acetyl-Ala chloromethyl ketone (inactivation follows first order kinetics, acetyl-Ala protects); N-ethyl-5-phenylisoxazolium 3'-sulfonate (i.e. Woodward's reagent); SCN- (activity towards N-acetyl-Ala-Ala and N-acetyl-Ala-Ala-Ala); Zn2+ (most potent inhibitor)
Source tissue: liver
Molecular weight: 290000-320000 Da (gel filtration)
pH optimum: 7.5 (hydrolysis of N-acetyl-Ala p-nitroanilide)
Stability: 75% loss of activity in 0.1 M guanidine hydrochloride at 37°C after 200 min
Application: analysis (enzyme is useful for deblocking of peptides)

Tsunasawa, S.; Imanaka, T.; Nakazawa, T. Apparent dipeptidyl peptidase activities of acylamino acid-releasing enzymes (1983), J. Biochem., 93, 1217-1220.
Organisms: Sus scrofa
Substrates and products: Ala-Ala-Ala + H2O -> Ala-Ala + Ala; Ala-Ala-Ala-Ala + H2O -> Ala-Ala + Ala-Ala; Gly-Ala-Ala + H2O -> Gly-Ala + Ala; peptidase activity is only exerted on peptides with Gly or Ala at their N-termini
Source tissue: liver

Schoenberger, O.L.; Tschesche, H. N-Acetylalanine aminopeptidase. A new enzyme from human erythrocytes (1981), Hoppe-Seyler's Z. Physiol. Chem., 362, 865-873.
Organisms: Homo sapiens
Substrates and products: N-acetyl-Ala ethyl ester + H2O -> N-acetyl-Ala + ethanol; N-acetyl-Ala p-nitroanilide + H2O -> N-acetyl-Ala + p-nitroaniline; N-acetyl-Ala-Ala + H2O -> N-acetyl-Ala + Ala (N-acetyl-Ala-Ala); N-acetyl-Ala-Ala-Ala + H2O -> N-acetyl-Ala + Ala-Ala (N-acetyl-Ala-Ala-Ala); N-acetyl-Ala-Ala-Ala-Ala + H2O -> N-acetyl-Ala + Ala-Ala-Ala; N-acetyl-Ala-Tyr-Ile + H2O -> ?
Inhibitors (-): di(2-pyridyl)disulfide; PCMB
KM: 0.616 mM for N-acetyl-Ala-4-nitroanilide
Localisation: cytosol
Source tissue: erythrocyte
Molecular weight: 300000 Da (gel filtration)
pH optimum: 8.3 (hydrolysis of N-acetyl-Ala p-nitroanilide); 8.4 (hydrolysis of N-acetyl-Ala p-nitroanilide)
pH range: 7-9 (about 55% of maximal activity at pH 7 and at pH 13)
pH stability: 5 (rapid loss of activity below); 5.4 (0.25 M ammonium sulfate, stable for 6 weeks); 6-8 (stable)
Stability: loss of activity after freezing and lyophilization; stabilized in a 0.1 M solution of ammonium sulfate; unstable with organic solvents

Tsunasawa, S.; Narita, K.; Ogata, K. Purification and properties of acylamino acid-releasing enzyme from rat liver (1975), J. Biochem., 77, 89-102.
Organisms: Escherichia coli, Escherichia coli B / ATCC 11303, Gallus gallus, Oryctolagus cuniculus, Rattus norvegicus
Protein: B [Escherichia coli, Escherichia coli B / ATCC 11303]
Inhibitors (-): CoCl2 (1 mM, 21% inhibition) [Rattus norvegicus]; Cu2+ [Rattus norvegicus]; DFP [Rattus norvegicus]; FeCl2 (1 mM, 21% inhibition) [Rattus norvegicus]; Hg2+ (HgCl2) [Rattus norvegicus]; iodoacetic acid [Rattus norvegicus]; PCMB [Oryctolagus cuniculus, Rattus norvegicus]
Source tissue: brain [Rattus norvegicus]; erythrocyte [Rattus norvegicus]; heart [Rattus norvegicus]; kidney [Rattus norvegicus]; liver [Rattus norvegicus]; lung [Rattus norvegicus]; muscle [Rattus norvegicus, Oryctolagus cuniculus]; oviduct [Rattus norvegicus]; reticulocyte [Rattus norvegicus, Oryctolagus cuniculus]; spleen [Rattus norvegicus]
Subunits: 5 * or 6 * 75000, SDS-PAGE [Rattus norvegicus]
Molecular weight: 75000 Da (5 * or 6 * 75000, SDS-PAGE) [Rattus norvegicus]; 360000 Da (gel filtration) [Rattus norvegicus]; 423000 Da (sucrose density gradient ultracentrifugation) [Rattus norvegicus]
pH optimum: 7.2-7.6 [Rattus norvegicus]
Stability: complete loss of activity upon freezing or lyophilization in the presence of beta-mercaptoethanol. In the absence of thiol the enzyme loses 50% of its activity on lyophilization [Rattus norvegicus]
Application: analysis (the enzyme may be useful for the removal of the N-terminal acylamino acid from some N-terminal blocked peptides and proteins in amino acid sequence analysis) [Rattus norvegicus]

Scaloni, A.; Ingallinella, P.; Andolfo, A.; Jones, W.; Marino, G.; Manning, J.M. Structural investigations on human erythrocyte acylpeptide hydrolase by mass spectrometric procedures (1999), J. Protein Chem., 18, 349-360.
Organisms: Homo sapiens
Source tissue: erythrocyte
Subunits: x * 812665, calculation from nucleotide sequence; structural investigations of the enzyme by mass spectrometric procedures
Molecular weight: 812665 Da (x * 812665, calculation from nucleotide sequence)

Jones, W.M.; Scaloni, A.; Manning, J.M. Acylaminoacyl-peptidase (1994), Methods Enzymol., 244, 227-231.
Organisms: Homo sapiens
Substrates and products: 2-naphthyl butyrate + H2O -> 2-naphthol + butanoate; N-acetyl-Glu p-nitroanilide + H2O -> N-acetyl-Glu + p-nitroaniline; p-nitrophenyl propionate + H2O -> p-nitrophenol + propionate
Inhibitors (-): DFP; N-acetyl-Leu chloromethyl ketone; p-hydroxymercuribenzoate
Source tissue: erythrocyte
pH optimum: 6 (hydrolysis of N-acetyl-Glu p-nitroanilide); 8.4

Farries, T.C.; Auffret, A.D.; Aitken, A. Enzyme-mediated peptide synthesis using acylpeptide hydrolase (1991), Eur. J. Biochem., 196, 687-692.
Organisms: Ovis aries
Substrates and products: N-acetyl-Ala-Ala-Ala + H2O -> N-acetyl-Ala + Ala-Ala
Source tissue: liver
Application: synthesis (the enzyme is a very useful tool for the synthesis and modification of peptides. The stabilized Sepharose-coupled form of the enzyme is used to couple a carboxy-methylated N-formyl amino acid or N-acetyl amino acid to a short pre-existing peptide)

Raphel, V.; Giardina, T.; Guevel, L.; Perrier, J.; Dupuis, L.; Guo, X.J.; Puigserver, A. Cloning, sequencing and further characterization of acylpeptide hydrolase from porcine intestinal mucosa (1999), Biochim. Biophys. Acta, 1432, 371-381.
Organisms: Sus scrofa
Substrates and products: N-acetyl-Ala p-nitroanilide + H2O -> N-acetyl-Ala + p-nitroaniline; N-acetyl-Ala-Ala + H2O -> N-acetyl-Ala + Ala; N-acetyl-Ala-Ala-Ala + H2O -> N-acetyl-Ala + Ala-Ala; N-acetyl-Ala-Ala-Ala-Ala + H2O -> N-acetyl-Ala + Ala-Ala-Ala
Inhibitors (-): DFP; diethyl dicarbonate; dithiothreitol; iodoacetamide; N-acetyl-Ala (N-acetyl-D-Ala; N-acetyl-L-Ala)
KM: 0.6 mM for N-acetyl-Ala-Ala-Ala; 0.8 mM for N-acetyl-Ala-Ala-Ala-Ala; 0.8 mM for N-acetyl-Ala-Ala; 1.8 mM for N-acetyl-Ala p-nitroanilide
Source tissue: intestine (mucosa)
Subunits: tetramer (4 * 75000, SDS-PAGE)
Molecular weight: 75000 Da (4 * 75000, SDS-PAGE); 280000 Da (gel filtration)
pH optimum: 8 (potassium phosphate buffer); 9 (glycine buffer)

Farries, T.C.; Harris, A.; Auffret, A.D.; Aitken, A. Removal of N-acetyl groups from blocked peptides with acylpeptide hydrolase (1991), Eur. J. Biochem., 196, 679-685.
Organisms: Ovis aries
Inhibitors (-): activated-thiol-Sepharose; bis(sulfosuccinimidyl)suberate; carbodiimide/aminoalkyl-agarose; carbodiimide/dicarboxylic acid; epoxy-Sepharose; Glutaraldehyde; N,N-Dimethylformamide; N-hydroxysuccinimide agarose; SDS
Source tissue: liver
Thermal stability: coupling to CNBr-Sepharose and cross-linking with dimethylsuberimidate improve the thermal stability
Stability: coupling to CNBr-Sepharose and cross-linking with dimethylsuberimidate improves the thermal stability. This treatment also enhances resistance to inactivation by ionic detergent and the organic solvent N,N-dimethylformamide
Application: analysis (the enzyme is a tool in sequencing blocked peptides and proteins. Useful for unblocking acetylated proteins prior to protein sequence analysis)
Names used: APH

Ishikawa, K.; Ishida, H.; Koyama, Y.; Kawarabayasi, Y.; Kawahara, J.; Matsui, E.; Matsui, I. Acylamino acid-releasing enzyme from the thermophilic archaeon Pyrococcus horikoshii (1998), J. Biol. Chem., 273, 17726-17731.
Organisms: Pyrococcus horikoshii
Substrates and products: formylalanine-Ala-Ala + H2O -> ?; formylalanine-Ala-Ala-Ala-Ala-Ala + H2O -> ?; formylmethionine-Ala + H2O -> formylmethionine + Ala; formylmethionine-Ala-Ala-Ala-Ala-Ala + H2O -> ?; formylmethionine-Ala-Ser + H2O -> ?; formylmethionine-Leu-Gly + H2O -> ?; N-acetyl-Ala p-nitroanilide + H2O -> N-acetyl-Ala + p-nitroaniline; N-acetyl-Ala-Ala + H2O -> N-acetyl-Ala + Ala; N-acetyl-Ala-Ala-Ala-Ala + H2O -> N-acetyl-Ala + Ala-Ala-Ala; N-acetyl-Ala-Ala-Ala-Ala-Ala-Ala + H2O -> ?; N-acetyl-Leu p-nitroanilide + H2O -> N-acetyl-Leu + p-nitroaniline; N-acetyl-Met-Ala + H2O -> N-acetyl-Met + Ala; N-acetyl-Met-Ala-Ala-Ala-Ala-Ala + H2O -> ?; N-acetyl-Tyr p-nitroanilide + H2O -> N-acetyl-Tyr + p-nitroaniline
KM: 7.6 mM for N-acetyl-Ala-Ala; 11 mM for N-acetyl-Leu p-nitroanilide; 13 mM for N-acetyl-Ala-Ala-Ala-Ala; 18.4 mM for N-acetyl-Ala p-nitroanilide
kcat: 17.3 s-1 for N-acetyl-Ala p-nitroanilide; 281 s-1 for N-acetyl-Ala-Ala-Ala-Ala; 330 s-1 for N-acetyl-Leu p-nitroanilide; 790 s-1 for N-acetyl-Ala-Ala
Molecular weight: 260000 Da (heat-activated enzyme, light-scattering photometry)
pH optimum: 4.8-5.5 (at 85°C); 7 (heat activated enzyme)
pH range: 5-8 (about 60% of maximal activity at pH 5 and pH 8)
Temperature optimum: 90 °C (at pH 5.4); 95 °C (heat-activated enzyme)
Thermal stability: 100 °C (the major conformation of the enzyme remains stable); 95 °C (24 h, stable)
Cloning: overexpression in Escherichia coli
Names used: AAREP

Scaloni, A.; Jones, W.M.; Barra, D.; Pospischil, M.; Sassa, S.; Popowicz, A.; Manning, L.R.; Schneewind, O.; Manning, J.M. Acylpeptide hydrolase: inhibitors and some active site residues of the human enzyme (1992), J. Biol. Chem., 267, 3811-3818.
Organisms: Homo sapiens
Natural substrates and products: the enzyme may be involved in N-terminal deacylation of nascent polypeptide chains and of bioactive peptides
Inhibitors (-): DFP; ebelactone A; N-acetyl-Leu chloromethyl ketone

Sharma, K.K.; Orthwerth, B.J. Bovine lens acylpeptide hydrolase. Purification and characterization of a tetrameric enzyme resistant to urea denaturation and proteolytic inactivation (1993), Eur. J. Biochem., 216, 631-637.
Organisms: Bos taurus
Substrates and products: N-acetyl-Ala p-nitroanilide + H2O -> N-acetyl-Ala + p-nitroaniline
Inhibitors (-): ampicillin (partial); DFP; guanidine/HCl (1 M, complete inactivation); N-acetyl-Ala; N-acetyl-Met; N-acetyl-Val; NEM; penicillin G (partial); phenylmethylsulfonyl fluoride; Urea
Source tissue: lens
Subunits: tetramer (4 * 75000, SDS-PAGE)
Molecular weight: 75000 Da (4 * 75000, SDS-PAGE); 300000 Da (gel filtration)
pH optimum: 7.5
Stability: fully resistant to digestion by trypsin, chymotrypsin and elastase

Scaloni, A.; Barra, D.; Jones, W.M.; Manning, J.M. Human acylpeptide hydrolase. Studies on its thiol groups and mechanism of action (1994), J. Biol. Chem., 269, 15076-15084.
Organisms: Homo sapiens
Substrates and products: 2-naphthyl butyrate + H2O -> 2-naphthol + butanoate; 4-nitrophenyl acetate + H2O -> 4-nitrophenol + acetate; butyryl thiocholine + H2O -> ?; N-acetyl-Ala p-nitroanilide + H2O -> N-acetyl-Ala + p-nitroaniline; naphthyl butyrate + H2O -> naphthol + butyrate; p-nitrophenyl acetate + H2O -> 4-nitrophenol + acetate; p-nitrophenyl butyrate + H2O -> ?; p-nitrophenyl hexanoate + H2O -> p-nitrophenol + hexanoate; p-nitrophenyl propionate + H2O -> p-nitrophenol + propionate; p-nitrophenyl valerate + H2O -> p-nitrophenol + pentanoate
Inhibitors (-): iodoacetamide; N-acetyl-Met; p-nitrophenyl-N-propyl carbamate (potent active site-directed, pseudo-first-order kinetics)
KM: 0.01 mM for 2-naphthyl butyrate; 0.02 mM for p-nitrophenylbutyrate; 0.06 mM for 4-nitrophenyl hexanoate; 0.07 mM for p-nitrophenylvalerate; 0.16 mM for p-nitrophenylpropionate; 0.63 mM for 4-nitrophenyl acetate; 1 mM for butyryl thiocholine

Sharma, K.K.; Kester, K. Peptide hydrolysis in lens: role of leucine aminopeptidase, aminopeptidase III, prolyloligopeptidase and acylpeptidehydrolase (1996), Curr. Eye Res., 15, 363-369.
Organisms: Bos taurus
Substrates and products: alpha-melanocyte stimulating hormone + H2O -> ?; N-acetyl-Met-Asp-Arg-Val-Leu-Ser-Arg-Tyr + H2O -> ?
Source tissue: lens

Jones, W.M.; Scaloni, A.; Bossa, F.; Popowicz, A.M.; Schneewind, O.; Manning, J.M. Genetic relationship between acylpeptide hydrolase and acylase, two hydrolytic enzymes with similar binding but different catalytic specificities (1991), Proc. Natl. Acad. Sci. USA, 88, 2194-2198.
Organisms: Homo sapiens
Substrates and products: acetyl-Ala-Ala methyl ester + H2O -> ?; N-acetyl-Ala-Ala + H2O -> N-acetyl-Ala + Ala; N-acetyl-Ala-Ala-Ala + H2O -> N-acetyl-Ala + Ala-Ala; N-acetyl-Ala-Ala-Ala-Ala + H2O -> N-acetyl-Ala + Ala-Ala-Ala; N-acetyl-Ala-Ala-Ala-Ala-Ala + H2O -> ?; N-acetyl-Ala-Ala-Ala-Ala-Ala-Ala + H2O -> ?; N-acetyl-Ala-Ala-Ala-Ala-Glu-Glu-Glu-Lys + H2O -> ?; N-acetyl-Ala-Lys + H2O -> N-acetyl-Ala + Lys
Source tissue: erythrocyte

Radhakrishna, G.; Wold, F. Purification and characterization of an N-acylaminoacyl-peptide hydrolase from rabbit muscle (1989), J. Biol. Chem., 264, 11076-11081.
Organisms: Oryctolagus cuniculus
Substrates and products: rapid removal of acetyl-Thr, acetyl-Ala, acetyl-Met, acetyl-Ser and more slowly acetyl-Gly from peptides of different lengths. Other N-acetylated amino acids, Cys, Tyr, Asp, Val, Phe, Ile, Leu, may be removed at 1% or less of the rate of the good substrates; N-acetyl-Met-Leu-Gly + H2O -> ?
Inhibitors (-): DTNB; NaCl (1 mM, 78% loss of activity); NEM; PCMB; SDS; thimerosal; Urea
Localisation: cytosol
Source tissue: muscle
Subunits: trimer (3 * 76000-80000, SDS-PAGE)
Molecular weight: 230000-245000 Da (gel filtration)
pH optimum: 6.9; 7 (hydrolysis of N-acetyl-Met-Leu-Gly)
Storage: -20°C, 0.05 mM sodium phosphate, pH 6.9, 2 mM MgCl2, 1 mM EDTA, stable over several months

Chongcharoen, K.; Sharma, K.K. Characterization of trypsin: modified bovine lens acylpeptide hydrolase (1998), Biochem. Biophys. Res. Commun., 247, 136-141.
Organisms: Bos taurus
Substrates and products: formylmethionine p-nitroanilide + H2O -> formylmethionine + p-nitroaniline; the trypsin-modified enzyme is able to unblock alphaA-crystallin and displays endoprotease activity unlike the native enzyme; N-acetyl-Ala p-nitroanilide + H2O -> N-acetyl-Ala + p-nitroaniline
Specific activity: 1490 µmol/min/mg
Source tissue: lens
pH optimum: 7.5-8 (hydrolysis of N-acetyl-Ala p-nitroanilide)

Krishna, R.G.; Wold, F. Specificity determinants of acylaminoacyl-peptide hydrolase (1992), Protein Sci., 1, 582-589.
Organisms: Oryctolagus cuniculus
Substrates and products: acetyl-Ala-Ala-Phe-Gly + H2O -> ?; acetyl-Ala-Gly-D-Ala-Ala + H2O -> ?; N-acetylated peptides with D-Ala in position 3 or 4 as are good substrates as those containing L-Ala. Peptides with Pro in position 2 are inactive, and most of the peptides with Pro in the third position are very good substrates. Only the peptide acetyl-AAP gives 30% of the activity of acetyl-AAA, which is reduced to 1-2% if additional residues are present at the C-terminus, acety-AAPA or acetyl-AAPAA. The presence of a positive charge in position 2,3,4,5 and 6 gives strong reduction in hydrolase activity, varying with the charge's distance from the N-terminus from 9 to 15-20% of the rate obtained with the reference peptides without positive charges. Deprotonation of His at high pH generates excellent substrates, and removal of the positive charges of Lys by acetylation or succinylation give improved substrate quality. Long peptides with 10-29 residues, are poor substrates, especially when they contain positive charges and Pro; N-acetyl-Ala-Ala + H2O -> N-acetyl-Ala + Ala; N-acetyl-Ala-Ala-Ala + H2O -> N-acetyl-Ala + Ala-Ala; N-acetyl-Ala-Ala-Ala-Ala + H2O -> N-acetyl-Ala + Ala-Ala-Ala; N-acetyl-Ala-Ala-Ala-Ala-Ala + H2O -> ?; N-acetyl-Ala-Ala-Ala-Ala-Ala-Ala + H2O -> ?; N-acetyl-Ala-Ala-Arg-Gly + H2O -> N-acetyl-Ala + Ala-Arg-Gly; N-acetyl-Ala-Ala-Gln-Nepsilon-acetyl-Lys + H2O -> ?; N-acetyl-Ala-Ala-Gln-Nepsilon-succinyl-Lys + H2O -> ?; N-acetyl-Ala-Ala-Gly-Gly-Asp-Ala-Ser-Gly-Glu + H2O -> ?; N-acetyl-Ala-Ala-His-Ala + H2O -> ?; N-acetyl-Ala-Ala-Phe-Gly + H2O -> N-acetyl-Ala + Ala-Phe-Gly; N-acetyl-Ala-Ala-Pro + H2O -> ?; N-acetyl-Ala-Ala-Pro-Ala + H2O -> N-acetyl-Ala + Ala-Pro-Ala; N-acetyl-Ala-Gly-Ala-D-Ala-Ala + H2O -> ?; N-acetyl-Ala-His-Ala + H2O -> ?; N-acetyl-Met-Ala-Gly-Gly-Asp-Ala-Ser-Gly-Glu + H2O -> ?; N-acetyl-Met-Asp-Glu-Thr-Gly-Asp-Thr-Ala-Leu-Val-Ala + H2O -> ?
KM: 1.7 mM for N-acetyl-Ala-Ala-Arg-Gly; 2 mM for N-acetyl-Ala-Ala-Phe-Gly; 2.1 mM for N-acetyl-Ala-Ala-Ala-Ala; 3.6 mM for N-acetyl-Ala-Ala-Pro-Ala
Source tissue: muscle

Raphel, V.; Lupi, N.; Dupuis, L.; Puigserver, A. The N-acylpeptide hydrolase from porcine intestine: isolation, subcellular localization and comparative hydrolysis of peptide and isopeptide bonds (1993), Biochimie, 75, 891-897.
Organisms: Sus scrofa
Natural substrates and products: the enzyme might not only be involved in the catabolism of intracellular N-acylated protein catabolism but also be responsible for the biological utilization of N-acylated food proteins
Substrates and products: N-acetyl-L-Met-alpha-L-Lys-Ala-NH2 + H2O -> N-acetyl-L-Met + L-Lys-Ala-NH2; N-acetyl-L-Met-epsilon-L-Lys-Ala-NH2 + H2O -> N-acetyl-L-Met + L-Lys-L-Ala-NH2; N-acetyl-Met-epsilon-Lys + H2O -> N-acetyl-Met + Lys; N-acetyl-Met-Lys + H2O -> N-acetyl-Met + Lys
Specific activity: 109.2 µmol/min/mg
Localisation: cytoplasm
Source tissue: duodenum; intestine (mucosa); jejunum
Molecular weight: 280000 Da (non-denaturing PAGE)
Names used: AARE; APH

Mitta, M.; Miyagi, M.; Kato, I.; Tsunasawa, S. Identification of the catalytic triad residues of porcine liver acylamino acid-releasing enzyme (1998), J. Biochem., 123, 924-931.
Organisms: Sus scrofa
Substrates and products: N-acetyl-Met-Ala + H2O -> N-acetyl-Met + Ala
KM: 0.49 mM for N-acetyl-Met-Ala (wild-type enzyme); 0.56 mM for N-acetyl-Met-Ala (recombinant wild-type enzyme); 0.68 mM for N-acetyl-Met-Ala (mutant enzyme D562N)
kcat: 13.4 s-1 for N-acetyl-Met-Ala (mutant enzyme D562N); 29 s-1 for N-acetyl-Met-Ala (recombinant wild-type enzyme); 33 s-1 for N-acetyl-Met-Ala (wild-type enzyme)
Source tissue: liver
Variants: A587S (no hydrolytic activity); N675S (no hydrolytic activity); Y707H (no hydrolytic activity)
Cloning: expression of wild-type and mutant enzymes in Escherichia coli

Miyagi, M.; Sakiyama, F.; Kato, I.; Tsunasawa, S. Complete covalent structure of porcine liver acylamino acid-releasing enzyme and identification of its active site serine residue (1995), J. Biochem., 118, 771-779.
Organisms: Sus scrofa
Inhibitors (-): DFP (the reactive residue is Ser587)
Source tissue: liver
Molecular weight: 81300 Da (ion-spray mass spectrometry)

Feese, M.; Scaloni, A.; Jones, W.M.; Manning, J.M.; Remington, S.J. Crystallization and preliminary X-ray studies of human erythrocyte acylpeptide hydrolase (1993), J. Mol. Biol., 233, 546-549.
Organisms: Homo sapiens
Source tissue: erythrocyte

Wang, G.; Gao, R.; Ding, Y.; Yang, H.; Cao, S.; Feng, Y.; Rao, Z. Crystallization and preliminary crystallographic analysis of acylamino-acid releasing enzyme from the hyperthermophilic archaeon Aeropyrum pernix (2002), Acta Crystallogr. Sect. D, 58, 1054-1055.
Organisms: Aeropyrum pernix
Crystal structure: crystals grown at 17.8°C using ammonium phosphate as a precipitant. Crystals belong to space group P1 with unit-cell parameters a = 107.5, b = 109.9, alpha = 108.1°, beta = 109.8° and gamma = 91.9°

Yamauchi, Y.; Ejiri, Y.; Toyoda, Y.; Tanaka, K. Identification and biochemical characterization of plant acylamino acid-releasing enzyme (2003), J. Biochem., 134, 251-257.
Organisms: Arabidopsis thaliana, Cucumis sativus
Protein: AARE (Q84LM4) [Arabidopsis thaliana]; L. suyo [Cucumis sativus]
Natural substrates and products: the enzyme might be involved in not only catalysis of the N-terminal hydrolysis of Nalpha-acylpeptides but also the elimination of glycated proteins [Cucumis sativus]
Substrates and products: acetyl-Ala-Ala + H2O -> acetyl-Ala + Ala [Cucumis sativus, Arabidopsis thaliana]; Acetyl-Ala-Ala-Ala + H2O -> Acetyl-Ala + Ala-Ala (native enzyme shows 147% of the activity compared to acetyl-Ala-Ala as substrate) [Cucumis sativus]; Acetyl-Ala-Ala-Ala + H2O -> Acetyl-Ala + Ala-Ala (native enzyme shows 81% of the activity compared to acetyl-Ala-Ala as substrate) [Arabidopsis thaliana]; acetyl-Ala-Ala-Ala-Ala + H2O -> acetyl-Ala + Ala-Ala-Ala (native enzyme shows 126% of the activity compared to acetyl-Ala-Ala as substrate) [Arabidopsis thaliana]; acetyl-Ala-Ala-Ala-Ala + H2O -> acetyl-Ala + Ala-Ala-Ala (native enzyme shows 85.6% of the activity compared to acetyl-Ala-Ala as substrate) [Cucumis sativus]; acetyl-Ala-Met + H2O -> acetyl-Ala + Met (native enzyme shows 70.4% of the activity compared to acetyl-Ala-Ala as substrate) [Cucumis sativus]; acetyl-Gly-Gly + H2O -> acetyl-Gly + Gly (native enzyme shows 37% of the activity compared to acetyl-Ala-Ala as substrate) [Cucumis sativus]; acetyl-Gly-Gly + H2O -> acetyl-Gly + Gly (native enzyme shows 4% of the activity compared to acetyl-Ala-Ala as substrate) [Arabidopsis thaliana]; acetyl-Gly-Leu + H2O -> acetyl-Gly + Leu (native enzyme shows 30.3% of the activity compared to acetyl-Ala-Ala as substrate) [Cucumis sativus]; acetyl-Met-Ala + H2O -> acetyl-Met + Ala (native enzyme shows 4% of the activity compared to acetyl-Ala-Ala as substrate) [Cucumis sativus]; acetyl-Met-Ala + H2O -> acetyl-Met + Ala (native enzyme shows 45% of the activity compared to acetyl-Ala-Ala as substrate) [Arabidopsis thaliana]; acetyl-Met-Asn + H2O -> acetyl-Met + Asn (native enzyme shows 34.1% of the activity compared to acetyl-Ala-Ala as substrate) [Cucumis sativus]; acetyl-Met-Glu + H2O -> acetyl-Met + Glu (native enzyme shows 4.3% of the activity compared to acetyl-Ala-Ala as substrate) [Cucumis sativus]; acetyl-Met-Glu + H2O -> acetyl-Met + Glu (native enzyme shows 6% of the activity compared to acetyl-Ala-Ala as substrate) [Arabidopsis thaliana]; acetyl-Met-Phe + H2O -> acetyl-Met + Phe (native enzyme shows 5% of the activity compared to acetyl-Ala-Ala as substrate) [Arabidopsis thaliana]; butyryl-Ala-Ala-Ala + H2O -> butyryl-Ala + Ala-Ala (native enzyme shows 33.6% of the activity compared to acetyl-Ala-Ala as substrate) [Cucumis sativus]; butyryl-Ala-Ala-Ala + H2O -> butyryl-Ala + Ala-Ala (native enzyme shows 77% of the activity compared to acetyl-Ala-Ala as substrate) [Arabidopsis thaliana]; formyl-Ala-Ala-Ala + H2O -> formyl-Ala + Ala-Ala (native enzyme shows 62.4% of the activity compared to acetyl-Ala-Ala as substrate) [Cucumis sativus]; formyl-Ala-Ala-Ala + H2O -> formyl-Ala + Ala-Ala (native enzyme shows 81% of the activity compared to acetyl-Ala-Ala as substrate) [Arabidopsis thaliana]; formyl-Gly-Val + H2O -> formyl-Gly + Val (native enzyme shows 30.3% of the activity compared to acetyl-Ala-Ala as substrate) [Cucumis sativus]; glycated ribulose-1,5-diphosphate carboxylase/oxygenase protein + H2O -> ? (no degradation of the native protein) [Cucumis sativus]; N-acetyl-Ala-p-nitroanilide + H2O -> N-acetyl-Ala + p-nitroaniline (substrates in the order of catalytic efficiency: N-acetyl-Ala-p-nitranilide, N-acetyl-Gly-p-nitranilide, N-acetyl-Met-p-nitranilide) [Cucumis sativus]; N-acetyl-Ala-p-nitroanilide + H2O -> N-acetyl-Ala + p-nitroaniline (substrates in the order of catalytic efficiency: N-acetyl-Ala-p-nitranilide, N-acetyl-Met-p-nitranilide, N-acetyl-Gly-p-nitranilide) [Arabidopsis thaliana]; N-acetyl-Gly-p-nitroanilide + H2O -> N-acetyl-Gly + p-nitroaniline (substrates in the order of catalytic efficiency: N-acetyl-Ala-p-nitranilide, N-acetyl-Gly-p-nitranilide, N-acetyl-Met-p-nitranilide) [Cucumis sativus]; N-acetyl-Gly-p-nitroanilide + H2O -> N-acetyl-Gly + p-nitroaniline (substrates in the order of catalytic efficiency: N-acetyl-Ala-p-nitranilide, N-acetyl-Met-p-nitranilide, N-acetyl-Gly-p-nitranilide) [Arabidopsis thaliana]; N-acetyl-Met-p-nitroanilide + H2O -> N-acetyl-Met + p-nitroaniline (substrates in the order of catalytic efficiency: N-acetyl-Ala-p-nitranilide, N-acetyl-Gly-p-nitranilide, N-acetyl-Met-p-nitranilide) [Cucumis sativus]
Substrates and products: N-acetyl-Met-p-nitroanilide + H2O -> N-acetyl-Met + p-nitroaniline (substrates in the order of catalytic efficiency: N-acetyl-Ala-p-nitranilide, N-acetyl-Met-p-nitranilide, N-acetyl-Gly-p-nitranilide) [Arabidopsis thaliana]
Inhibitors (-): Cu2+ (1 mM, complete inhibition of recombinant enzyme) [Arabidopsis thaliana, Cucumis sativus]; diisopropyl fluorophosphate (1 mM, complete inactivation) [Arabidopsis thaliana, Cucumis sativus]; NEM (1 mM) [Arabidopsis thaliana, Cucumis sativus]; PCMB (0.1 mM) [Arabidopsis thaliana, Cucumis sativus]; PMSF (1 mM, 50% inhibition) [Arabidopsis thaliana, Cucumis sativus]; Zn2+ (1 mM, complete inhibition of recombinant enzyme) [Arabidopsis thaliana, Cucumis sativus]
KM: 1.5 mM for N-acetyl-Ala-p-nitroanilide (pH 7.0, 37°C) [Arabidopsis thaliana]; 4.6 mM for N-acetyl-Ala-p-nitroanilide (pH 7.0, 37°C) [Cucumis sativus]
Specific activity: 1.9 µmol/min/mg [Cucumis sativus]
Localisation: chloroplast stroma [Cucumis sativus, Arabidopsis thaliana]
Source tissue: leaf [Cucumis sativus]; shoot [Cucumis sativus, Arabidopsis thaliana]
Subunits: tetramer (4 * 82000, SDS-PAGE) [Cucumis sativus, Arabidopsis thaliana]
Molecular weight: 82000 Da (4 * 82000, SDS-PAGE) [Cucumis sativus, Arabidopsis thaliana]; 350000 Da (gel filtration) [Cucumis sativus, Arabidopsis thaliana]
pH optimum: 7 [Cucumis sativus, Arabidopsis thaliana]
Temperature optimum: 37 °C [Cucumis sativus, Arabidopsis thaliana]
pI: 5.5 (isoelectric focusing) [Cucumis sativus]
Cloning: expression in Escherichia coli as a functional enzyme [Cucumis sativus, Arabidopsis thaliana]
Names used: AtAARE [Arabidopsis thaliana]; cAARE [Cucumis sativus]

Senthilkumar, R.; Sharma, K.K. Effect of chaotropic agents on the structure-function of recombinant acylpeptide hydrolase (2002), J. Protein Chem., 21, 323-332.
Organisms: Sus scrofa
Substrates and products: N-acetyl-Ala-p-nitroanilide + H2O -> N-acetyl-Ala + p-nitroaniline
KM: 0.006 mM for N-acetyl-Ala-p-nitroanilide (pH 7.5)
kcat: 461 s-1 for N-acetyl-Ala-p-nitroanilide (pH 7.5)
Source tissue: liver
Subunits: both monomeric and dimeric species are observed after 24 h dialysis of the enzyme denatured with guanidine-HCl. Both the monomeric and dimeric forms recovered after dialysis are active; tetramer (4 * 70000)
Molecular weight: 70000 Da (4 * 70000); 300000 Da (gel filtration)
Stability: 1 M guanidine-HCl, activity is completely abolished. Dialysis results in 15-20% recovery of enzyme activity. In 1 M guanidine HCl the enzyme loses both its secondary and tertiary structures and dissociates into monomers of 70000 Da. Both monomeric and dimeric species are observed after 24 h dialysis of the enzyme denatured with guanidine-HCl. Both the monomer and dimer forms recovered after dialysis are active; 8 M urea, 1 h, 25°C, 85% loss of activity. Complete recovery on dialysis or 50fold dilution of the denatured enzyme. The enzyme lost its secondary structure at urea concentrations of 2 M and higher, whereas the tertiary structure is minimally perturbed below 4 M urea
Renaturation: complete recovery of enzyme denatured with 8 M urea on dialysis or 50fold dilution. The enzyme loses its secondary structure at urea concentrations of 2 M and higher, whereas the tertiary structure is minimally perturbed below 4 M urea. Dialysis of the enzyme denatured with 1 M guanidine-HCl results in 15-20% recovery of enzyme activity. In 1 M guanidine HCl the enzyme loses both its secondary and tertiary structures and dissociates into monomers of 70000 Da. Both monomeric and dimeric species are observed after 24 h dialysis of the enzyme denatured with guanidine-HCl. Both the monomeric and dimeric forms recovered after dialysis are active
Names used: APH